# A0A087WWS6
Organism: Homo sapiens

Receptors in cell-cell communication lists:
1. IFNAR1 (Interferon alpha/beta receptor 1): listed by OmniPath ligrecextra